Relations of Homo sapiens SLC8A2 in Comparative Toxicogenomics Database, through Pathway Commons
Pathway Commons computed the links between genes from records about chemicals. Many just mean that two genes share a chemical or a treatment in the cited papers.

SLC8A2 has its expression controlled by NOG [PMID 27188386].
SLC8A2 is affected by 5-aza-2'-deoxycytidine [PMID 23300844]; CGP 52608 [PMID 28238834]; N(alpha)-methyl-L-tryptophan [PMID 31054353]; aldehyde [PMID 25014914]; atrazine [PMID 22378314]; benzo[a]pyrene [PMID 27901495]; butanal [PMID 26079696]; cisplatin [PMID 23300844, 27392435]; dorsomorphin [PMID 27188386]; entinostat [PMID 27188386]; paracetamol [PMID 22230336]; pentanal [PMID 26079696]; phenylmercury acetate [PMID 26272509, 27188386]; propanal [PMID 26079696]; sodium arsenite [PMID 28589171]; triclosan [PMID 30510588]; valproic acid [PMID 23179753, 25979313, 29154799].
SLC8A2 is in a complex with RORA.